Organism: Desulfovibrio desulfuricans G20
Source: RegPrecise 3
Regulator type: Transcription factor
Regulation mode: activator
Size: 6 genes in 1 operons
Method: comparative genomics reconstruction; positions are relative to the first gene's start codon

Regulated operons:
Operon Dde_3197-Dde_3198-Dde_3199-Dde_3200-Dde_3201-mrp
  Sites: GGGCGTATTATACGCCA at -150 (score 5.6); GGGCGCGTTTCACGCCC at -128 (score 5.5)
  Dde_3197: hypothetical protein
  Dde_3198: Dinitrogenase iron-molybdenum cofactor biosynthesis protein
  Dde_3199: hypothetical protein
  Dde_3200: MinD superfamily P-loop ATPase containing an inserted ferredoxin domain
  Dde_3201: MinD superfamily P-loop ATPase containing an inserted ferredoxin domain
  mrp (Dde_3202): Mrp protein (mrp)

Regulon: DVU2106 regulon
Biological process: Nitrogen fixation
Regulator family: Fis
Regulator locus tag: Dde_3196
Regulog: DVU2106 - Desulfovibrionales
